MNXR150990: eicosatetraenoyl-CoA Delta5 desaturase

Reaction: (8Z,11Z,14Z,17Z)-eicosatetraenoyl-CoA + 2 a reduced b-type cytochrome + O2 = (5Z,8Z,11Z,14Z,17Z)-eicosapentaenoyl-CoA + 2 an oxidized b-type cytochrome + 2 H2O
Not balanced or not checked.
Compounds:
- (8Z,11Z,14Z,17Z)-eicosatetraenoyl-CoA (MNXM1104574; chebi:74265), C41H62N7O17P3S, charge -4, SMILES CC/C=C\C/C=C\C/C=C\C/C=C\CCCCCCC(=O)SCCNC(=O)CCNC(=O)[C@H](O)C(C)(C)COP(=O)([O-])OP(=O)([O-])OC[C@H]1O[C@@H](N2C=NC3=C2N=CN=C3N)[C@H](O)[C@@H]1OP(=O)([O-])[O-]
- a reduced b-type cytochrome (MNXM726611; metacycM:Cytochromes-B-Reduced), C34H30FeN4O4*, charge -2, SMILES [*][Fe-2]123N4C5=CC6=[N+]1C(=CC1=C(C=C)C(C)=C(C=C7C(C)=C(CCC(=O)[O-])C(=[N+]72)C=C4C(CCC(=O)[O-])=C5C)N13)C(C)=C6C=C
- O2 (MNXM735438; chebi:15379), O2, charge 0, SMILES O=O
- (5Z,8Z,11Z,14Z,17Z)-eicosapentaenoyl-CoA (MNXM1105681; chebi:73862), C41H60N7O17P3S, charge -4, SMILES CC/C=C\C/C=C\C/C=C\C/C=C\C/C=C\CCCC(=O)SCCNC(=O)CCNC(=O)[C@H](O)C(C)(C)COP(=O)([O-])OP(=O)([O-])OC[C@H]1O[C@@H](N2C=NC3=C2N=CN=C3N)[C@H](O)[C@@H]1OP(=O)([O-])[O-]
- an oxidized b-type cytochrome (MNXM726594; metacycM:Cytochromes-B-Oxidized), C34H30FeN4O4*, charge -1, SMILES [*][Fe-]123N4C5=CC6=[N+]1C(=CC1=C(C=C)C(C)=C(C=C7C(C)=C(CCC(=O)[O-])C(=[N+]72)C=C4C(CCC(=O)[O-])=C5C)N13)C(C)=C6C=C
- H2O (WATER; mnx:WATER), H2O, charge 0, SMILES [H]O[H]
EC numbers: 1.14.19.44 (acyl-CoA (8-3)-desaturase)

The same reaction in each source database:
- MetaCyc RXN-13429 (eicosatetraenoyl-CoA Delta5 desaturase): (8Z,11Z,14Z,17Z)-icosatetraenoyl-CoA + dioxygen + 2 a ferrocytochrome b5 + 2 H+ => (5Z,8Z,11Z,14Z,17Z)-icosapentaenoyl-CoA + 2 H2O + 2 a ferricytochrome b5
